A KEGG reference pathway (all organisms)

Interactions and regulation:
Key: -> activation, -| inhibition, => induced expression, =| repressed expression, --- binding, -+- dissociation, ..> indirect effect, -/- lost interaction, ... state change.
VWF group (VWF, THBS1, THBS2S, LAMC1, LAMB1, LAMA1_2, FN1, COL1A, COL2A, COL4A, COL6A, COL9A, LAMA3_5, LAMA4, LAMB2, LAMB3, LAMB4, LAMC2, LAMC3, CHAD, RELN, SPP1, VTN, TN, IBSP) -> the complex of ITGB1 group (ITGB1, ITGB3, ITGB4, ITGB5, ITGB6, ITGB7, ITGB8) + ITGA2B group (ITGA2B, ITGA1, ITGA2, ITGA3, ITGA4, ITGA5, ITGA6, ITGAV, ITGA7, ITGA8, ITGA9, ITGA10, ITGA11)
FLNA/FLNB --- the complex of ITGB1 group + ITGA2B group
ZYX --- ACTN1_4; ACTB_G1
ACTN1_4 --- the complex of ITGB1 group + ITGA2B group
VASP --- the complex of ITGB1 group + ITGA2B group; ACTB_G1
EMP2 --- ITGB1 group
ITGB1 group --- CAV1/CAV2/CAV3; PRKCA/PRKCB/PRKCG
ITGB1 group -> SRC; PTK2
CAV1/CAV2/CAV3 -> FYN
FYN -> SHC1 group (SHC1, SHC2, SHC3, SHC4) (phosphorylation)
SHC1 group -> GRB2
GRB2 -> SOS
SOS -> HRAS
HRAS -> PIK3CA_B_D/PIK3R1_2_3; RAF1
PIK3CA_B_D/PIK3R1_2_3 is linked to ILK, PDPK1, AKT and VAV via Phosphatidylinositol-3,4,5-trisphosphate
PDPK1 phosphorylates AKT
AKT -| GSK3B (phosphorylation)
GSK3B -| CTNNB1 (phosphorylation)
CTNNB1 => CCND1/CCND2/CCND3
ILK --- PXN
ILK phosphorylates AKT
PXN --- the complex of ITGB1 group + ITGA2B group; VCL; PARV
PXN ..> ACTB_G1
PARV --- the complex of ITGB1 group + ITGA2B group; ILK; ACTB_G1
VCL --- ACTN1_4; TLN; ACTB_G1
TLN --- the complex of ITGB1 group + ITGA2B group
VAV -> RAC1/RAC2/RAC3
RAC1/RAC2/RAC3 -> PAK1 group (PAK1, PAK2, PAK3, PAK4, PAK5, PAK6)
RAC1/RAC2/RAC3 ..> JNK (phosphorylation)
RAC1/RAC2/RAC3 -> ACTB_G1 (indirect effect)
PAK1 group phosphorylates RAF1 and MAP2K1
PAK1 group -| MYLK (phosphorylation)
MYLK -> MYL2 group (MYL2, MYL5, MYL7, MYL9, MYL10, MYL12, MYLPF) (phosphorylation)
MYL2 group -> ACTB_G1
RAF1 phosphorylates MAP2K1
RAF1 -| BAD (phosphorylation)
MAP2K1 phosphorylates ERK
MAP2K1 -| BAD (phosphorylation)
ERK phosphorylates ELK1 and BCL2
ELK1 => CCND1/CCND2/CCND3; BIRC2_3/XIAP
JNK phosphorylates JUN
JUN => CCND1/CCND2/CCND3
PRKCA/PRKCB/PRKCG -> PTK2 (phosphorylation)
PTK2 -> PIK3CA_B_D/PIK3R1_2_3; GRB2
PTK2 phosphorylates SRC, RASGRF1 and BCAR1
PTK2 -> SHC1 group; PXN (phosphorylation)
PTK2 ..> CAPN2
RASGRF1 -> RHOA
RHOA -> DIAPH1; ROCK1/ROCK2; PIP5K
ROCK1/ROCK2 phosphorylates MYL2 group
ROCK1/ROCK2 -| PPP1C group (PPP1C, PPP1R12A, PPP1R12B, PPP1R12C) (phosphorylation)
PPP1C group -| MYL2 group (dephosphorylation)
DIAPH1 ..> ACTB_G1
PIP5K is linked to VCL and ACTB_G1 via 1-Phosphatidyl-D-myo-inositol 4,5-bisphosphate
SRC phosphorylates ARHGAP35/ARHGAP5
ARHGAP35/ARHGAP5 -| RHOA
CAPN2 -| TLN
BCAR1 -> CRK
CRK -> DOCK1; RAPGEF1; PXN
RAPGEF1 -> RAP1A/RAP1B
RAP1A/RAP1B -> JNK; BRAF
BRAF phosphorylates MAP2K1
DOCK1 -> RAC1/RAC2/RAC3
PTEN -| PTK2 (dephosphorylation)
PTEN -| Phosphatidylinositol-3,4,5-trisphosphate (dephosphorylation)
Phosphatidylinositol-3,4,5-trisphosphate -> ILK; PDPK1; AKT
CDC42 -> PAK1 group
CDC42 -> ACTB_G1; RAC1/RAC2/RAC3 (indirect effect)
EGF group (EGF, PDGFA, PDGFB, VEGFA, VEGFB, PGF, VEGFC_D, PDGFC_D, IGF1, HGF) -> EGFR group (EGFR, PDGFRA, ERBB2, IGF1R, PDGFRB, FLT1, FLT4, KDR, MET)
EGFR group -> SHC1 group; PTK2; PIK3CA_B_D/PIK3R1_2_3
EMP1 --- EGFR group

Orthologs on the map:
1-phosphatidylinositol-4-phosphate 5-kinase (PIP5K, K00889) [EC 2.7.1.68]: human PIP5K1C, PIP5K1A, PIP5K1B; budding yeast MSS4
myosin-light-chain kinase (MYLK, K00907) [EC 2.7.11.18]: human MYLK4, MYLK, MYLK2, MYLK3
phosphatidylinositol-4,5-bisphosphate 3-kinase catalytic subunit alpha/beta/delta (PIK3CA_B_D, K00922) [EC 2.7.1.153]: human PIK3CA, PIK3CB, PIK3CD, PIK3CG
phosphatidylinositol-3,4,5-trisphosphate 3-phosphatase and dual-specificity protein phosphatase PTEN (PTEN, K01110) [EC 3.1.3.16, 3.1.3.48, 3.1.3.67]: human PTEN; budding yeast TEP1
catenin beta 1 (CTNNB1, K02105): human CTNNB1
Bcl-2-antagonist of cell death (BAD, K02158): human BAD
apoptosis regulator Bcl-2 (BCL2, K02161): human BCL2
phosphoinositide-3-kinase regulatory subunit alpha/beta/delta (PIK3R1_2_3, K02649): human P3R3URF-PIK3R3, PIK3R5, PIK3R1, PIK3R2, PIK3R3
classical protein kinase C alpha type (PRKCA, K02677) [EC 2.7.11.13]: human PRKCA, PRKCB, PRKCG; budding yeast PKC1
GTPase HRas (HRAS, K02833): human HRAS
glycogen synthase kinase 3 beta (GSK3B, K03083) [EC 2.7.11.26]: human GSK3B
son of sevenless (SOS, K03099): human SOS1, SOS2; budding yeast CDC25
calpain-2 (CAPN2, K03853) [EC 3.4.22.53]: human CAPN2
von Willebrand factor (VWF, K03900): human VWF
Ras-specific guanine nucleotide-releasing factor 1 (RASGRF1, K04349): human RASGRF1
Ras-related protein Rap-1A (RAP1A, K04353): human RAP1A
epidermal growth factor (EGF, K04357): human EGF
platelet-derived growth factor subunit A (PDGFA, K04359): human PDGFA, PDGFB
epidermal growth factor receptor (EGFR, ERBB1, K04361) [EC 2.7.10.1]: human EGFR
platelet-derived growth factor receptor alpha (PDGFRA, CD140A, K04363) [EC 2.7.10.1]: human PDGFRA
growth factor receptor-bound protein 2 (GRB2, K04364): human GRB2
B-Raf proto-oncogene serine/threonine-protein kinase (BRAF, K04365) [EC 2.7.11.1]: human BRAF
RAF proto-oncogene serine/threonine-protein kinase (RAF1, K04366) [EC 2.7.11.1]: human RAF1
mitogen-activated protein kinase kinase 1 (MAP2K1, MEK1, K04368) [EC 2.7.12.2]: human MAP2K1
mitogen-activated protein kinase 1/3 (ERK, MAPK1_3, K04371) [EC 2.7.11.24]: human MAPK1, MAPK3; budding yeast FUS3, KSS1
ETS domain-containing protein Elk-1 (ELK1, K04375): human ELK1
Ras-related C3 botulinum toxin substrate 1 (RAC1, K04392): human RAC1
cell division control protein 42 (CDC42, K04393): human CDC42; budding yeast CDC42
p21-activated kinase 1 (PAK1, K04409) [EC 2.7.11.1]: human PAK1; budding yeast STE20
p21-activated kinase 2 (PAK2, K04410) [EC 2.7.11.1]: human PAK2
filamin-A (FLNA, K04437): human FLNA, FLNB, FLNC
C-crk adapter molecule crk (CRK, CRKII, K04438): human CRK, CRKL
mitogen-activated protein kinase 8/9/10 (c-Jun N-terminal kinase) (JNK, K04440) [EC 2.7.11.24]: human MAPK8, MAPK9, MAPK10
transcription factor AP-1 (JUN, K04448): human JUN
RAC serine/threonine-protein kinase (AKT, K04456) [EC 2.7.11.1]: human AKT3, AKT1, AKT2
G1/S-specific cyclin-D1 (CCND1, K04503): human CCND1
Ras homolog gene family, member A (RHOA, K04513): human RHOA; budding yeast RHO1
Rho-associated protein kinase 1 (ROCK1, K04514) [EC 2.7.11.39]: human ROCK1, ROCK2
thrombospondin 2/3/4/5 (THBS2S, K04659): human COMP, THBS2, THBS3, THBS4
E3 ubiquitin-protein ligase XIAP (XIAP, BIRC4, K04725) [EC 2.3.2.27]: human XIAP
receptor tyrosine-protein kinase erbB-2 (ERBB2, HER2, K05083) [EC 2.7.10.1]: human ERBB2
insulin-like growth factor 1 receptor (IGF1R, CD221, K05087) [EC 2.7.10.1]: human IGF1R
platelet-derived growth factor receptor beta (PDGFRB, CD140B, K05089) [EC 2.7.10.1]: human PDGFRB
FMS-like tyrosine kinase 1 (FLT1, VEGFR1, K05096) [EC 2.7.10.1]: human FLT1
FMS-like tyrosine kinase 4 (FLT4, VEGFR3, K05097) [EC 2.7.10.1]: human FLT4
kinase insert domain protein receptor (KDR, VEGFR2, K05098) [EC 2.7.10.1]: human KDR
proto-oncogene tyrosine-protein kinase Met (MET, HGFR, K05099) [EC 2.7.10.1]: human MET
vascular endothelial growth factor A (VEGFA, K05448): human VEGFA
vascular endothelial growth factor C/D (VEGFC_D, K05449): human VEGFD, VEGFC
platelet derived growth factor C/D (PDGFC_D, K05450): human PDGFC, PDGFD
insulin-like growth factor 1 (IGF1, K05459): human IGF1
hepatocyte growth factor (HGF, K05460): human HGF
laminin, gamma 1 (LAMC1, K05635): human LAMC1
laminin, beta 1 (LAMB1, K05636): human LAMB1
laminin, alpha 1/2 (LAMA1_2, K05637): human LAMA1, LAMA2
actin beta/gamma 1 (ACTB_G1, K05692): human ACTB, ACTG1
actinin alpha 1/4 (ACTN1_4, K05699): human ACTN4, ACTN1, ACTN2, ACTN3
vinculin (VCL, K05700): human VCL
tyrosine-protein kinase Fyn (FYN, K05703) [EC 2.7.10.2]: human FYN
tyrosine-protein kinase Src (SRC, K05704) [EC 2.7.10.2]: human SRC
fibronectin 1 (FN1, K05717): human FN1
integrin beta 1 (ITGB1, CD29, K05719): human ITGB1
focal adhesion kinase 1 (PTK2, FAK, K05725) [EC 2.7.10.2]: human PTK2
breast cancer anti-estrogen resistance 1 (BCAR1, CAS, K05726): human BCAR1
guanine nucleotide exchange factor VAV (VAV, K05730): human VAV3, VAV1, VAV2
glucocorticoid receptor DNA-binding factor 1 (ARHGAP35, GRLF1, K05732): human ARHGAP35
p21-activated kinase 3 (PAK3, MRX30, K05733) [EC 2.7.11.1]: human PAK3
p21-activated kinase 4 (PAK4, K05734) [EC 2.7.11.1]: human PAK4
p21-activated kinase 6 (PAK6, K05735) [EC 2.7.11.1]: human BUB1B-PAK6, PAK6
p21-activated kinase 5 (PAK5, PAK7, K05736) [EC 2.7.11.1]: human PAK5
diaphanous 1 (DIAPH1, K05740): human DIAPH1
paxillin (PXN, K05760): human PXN
collagen type I alpha (COL1A, K06236): human COL1A1, COL1A2, COL2A1, COL3A1, COL5A1, COL5A2, COL11A1, COL11A2, COL24A1, COL5A3, COL27A1
collagen type IV alpha (COL4A, K06237): human COL4A1, COL4A2, COL4A3, COL4A4, COL4A5, COL4A6
collagen type VI alpha (COL6A, K06238): human COL6A1, COL6A2, COL6A3, COL6A6, COL6A5
laminin, alpha 3/5 (LAMA3_5, K06240): human LAMA3, LAMA5
laminin, alpha 4 (LAMA4, K06241): human LAMA4
laminin, beta 2 (LAMB2, K06243): human LAMB2
laminin, beta 3 (LAMB3, K06244): human LAMB3
laminin, beta 4 (LAMB4, K06245): human LAMB4
laminin, gamma 2 (LAMC2, K06246): human LAMC2
laminin, gamma 3 (LAMC3, K06247): human LAMC3
chondroadherin (CHAD, K06248): human CHAD
reelin (RELN, K06249) [EC 3.4.21.-]: human RELN
secreted phosphoprotein 1 (SPP1, BNSP, K06250): human SPP1
vitronectin (VTN, K06251): human VTN
tenascin (TN, K06252): human TNC, TNN, TNR, TNXB
integrin binding sialoprotein (IBSP, K06253): human IBSP
serine/threonine-protein phosphatase PP1 catalytic subunit (PPP1C, K06269) [EC 3.1.3.16]: human PPP1CA, PPP1CB, PPP1CC; budding yeast PPZ2, GLC7, PPZ1, PPQ1
protein phosphatase 1 regulatory subunit 12A (PPP1R12A, MYPT1, K06270): human PPP1R12A
talin (TLN, K06271): human TLN1, TLN2
integrin-linked kinase (ILK, K06272) [EC 2.7.11.1]: human ILK
zyxin (ZYX, K06273): human ZYX
vasodilator-stimulated phosphoprotein (VASP, K06274): human VASP
parvin (PARV, K06275): human PARVB, PARVA, PARVG
3-phosphoinositide dependent protein kinase-1 (PDPK1, K06276) [EC 2.7.11.1]: human PDPK1; budding yeast PKH3, PKH1, PKH2
Rap guanine nucleotide exchange factor 1 (RAPGEF1, GRF2, K06277): human RAPGEF1
caveolin 1 (CAV1, K06278): human CAV1
SHC-transforming protein 1 (SHC1, K06279): human SHC2, SHC4, SHC3, SHC1
integrin alpha 2B (ITGA2B, CD41, K06476): human ITGA2B
integrin alpha 1 (ITGA1, CD49a, K06480): human ITGA1
integrin alpha 2 (ITGA2, CD49b, K06481): human ITGA2
integrin alpha 3 (ITGA3, CD49c, K06482): human ITGA3
integrin alpha 4 (ITGA4, CD49d, K06483): human ITGA4
integrin alpha 5 (ITGA5, CD49e, K06484): human ITGA5
integrin alpha 6 (ITGA6, CD49f, K06485): human ITGA6
integrin alpha V (ITGAV, CD51, K06487): human ITGAV
integrin beta 3 (ITGB3, CD61, K06493): human ITGB3
integrin beta 4 (ITGB4, CD104, K06525): human ITGB4
integrin alpha 7 (ITGA7, K06583): human ITGA7
integrin alpha 8 (ITGA8, K06584): human ITGA8
integrin alpha 9 (ITGA9, K06585): human ITGA9
integrin alpha 10 (ITGA10, K06586): human 101060422, ITGA10
integrin alpha 11 (ITGA11, K06587): human ITGA11
integrin beta 5 (ITGB5, K06588): human ITGB5
integrin beta 6 (ITGB6, K06589): human ITGB6
integrin beta 7 (ITGB7, K06590): human ITGB7
integrin beta 8 (ITGB8, K06591): human ITGB8
Ras-related protein Rap-1B (RAP1B, K07836): human RAP1B; budding yeast RSR1
Ras-related C3 botulinum toxin substrate 2 (RAC2, K07860): human RAC2
Ras-related C3 botulinum toxin substrate 3 (RAC3, K07861): human RAC3
collagen type IX alpha (COL9A, K08131): human COL9A1, COL9A2, COL9A3
G1/S-specific cyclin-D2 (CCND2, K10151): human CCND2
G1/S-specific cyclin-D3 (CCND3, K10152): human CCND3
myosin regulatory light chain 2 (MYL2, K10351): human MYL2
protein phosphatase 1 regulatory subunit 12B (PPP1R12B, MYPT2, K12329): human PPP1R12B
myosin regulatory light chain 5 (MYL5, K12753): human MYL5
myosin regulatory light chain 7 (MYL7, K12754): human MYL7
myosin regulatory light chain 9 (MYL9, K12755): human MYL9
myosin regulatory light chain 10 (MYL10, K12756): human MYL10
myosin regulatory light chain 12 (MYL12, K12757): human MYL12B, MYL12A
fast skeletal myosin light chain 2 (MYLPF, K12758): human MYL11
caveolin 2 (CAV2, K12958): human CAV2
caveolin 3 (CAV3, K12959): human CAV3
dedicator of cytokinesis protein 1 (DOCK1, K13708): human DOCK1
Rho GTPase-activating protein 5 (ARHGAP5, K13709): human ARHGAP5
baculoviral IAP repeat-containing protein 2/3 (BIRC2_3, K16060): human BIRC2, BIRC3
thrombospondin 1 (THBS1, K16857): human THBS1
vascular endothelial growth factor B (VEGFB, K16858): human VEGFB
placenta growth factor (PGF, K16859): human PGF
platelet-derived growth factor subunit B (PDGFB, K17386): human PDGFB
Rho-associated protein kinase 2 (ROCK2, K17388) [EC 2.7.11.39]: human ROCK2
SHC-transforming protein 2 (SHC2, K17447): human SHC2
SHC-transforming protein 3 (SHC3, K17448): human SHC3
SHC-transforming protein 4 (SHC4, K17449): human SHC4
protein phosphatase 1 regulatory subunit 12C (PPP1R12C, MBS85, K17457): human PPP1R12C
classical protein kinase C beta type (PRKCB, K19662) [EC 2.7.11.13]: human PRKCB
classical protein kinase C gamma type (PRKCG, K19663) [EC 2.7.11.13]: human PRKCG
collagen type II alpha (COL2A, K19719): human COL2A1
epithelial membrane protein 1 (EMP1, K26255): human EMP1
epithelial membrane protein 2 (EMP2, K26256): human EMP2
filamin-B (FLNB, K27392): human FLNB

Compounds:
1-Phosphatidyl-D-myo-inositol 4,5-bisphosphate (C04637)
Phosphatidylinositol-3,4,5-trisphosphate (C05981)

This pathway is Focal adhesion.
KEGG reference pathway map04510
Class: Cellular Processes > Cellular community - eukaryotes

Cell-matrix adhesions play essential roles in important biological processes including cell motility, cell proliferation, cell differentiation, regulation of gene expression and cell survival. At the cell-extracellular matrix contact points, specialized structures are formed and termed focal adhesions, where bundles of actin filaments are anchored to transmembrane receptors of the integrin family through a multi-molecular complex of junctional plaque proteins. Some of the constituents of focal adhesions participate in the structural link between membrane receptors and the actin cytoskeleton, while others are signalling molecules, including different protein kinases and phosphatases, their substrates, and various adapter proteins. Integrin signaling is dependent upon the non-receptor tyrosine kinase activities of the FAK and src proteins as well as the adaptor protein functions of FAK, src and Shc to initiate downstream signaling events. These signalling events culminate in reorganization of the actin cytoskeleton; a prerequisite for changes in cell shape and motility, and gene expression. Similar morphological alterations and modulation of gene expression are initiated by the binding of growth factors to their respective receptors, emphasizing the considerable crosstalk between adhesion- and growth factor-mediated signalling.

Network elements (human):
ITGA/B-RhoGAP-RhoA signaling pathway (N00393)
ITGA/B-FAK-RAC signaling pathway (N01068)
ITGA/B-TALIN/VINCULIN signaling pathway (N01080)

Related pathways:
MAPK signaling pathway (map04010)
Cytokine-cytokine receptor interaction (map04060)
Phosphatidylinositol signaling system (map04070)
Cell cycle (map04110)
PI3K-Akt signaling pathway (map04151)
Wnt signaling pathway (map04310)
ECM-receptor interaction (map04512)
Regulation of actin cytoskeleton (map04810)

Cross-references:
GO: 0005925

References:
Berman AE et al. Integrins: structure and signaling. Biochemistry (Mosc) 68:1284-99 (2003) doi:10.1023/b:biry.0000011649.03634.74
Lee JW and Juliano R. Mitogenic signal transduction by integrin- and growth factor receptor-mediated pathways. Mol Cells 17:188-202 (2004)
Danen EH and Yamada KM. Fibronectin, integrins, and growth control. J Cell Physiol 189:1-13 (2001) doi:10.1002/jcp.1137
Guo W and Giancotti FG. Integrin signalling during tumour progression. Nat Rev Mol Cell Biol 5:816-26 (2004) doi:10.1038/nrm1490
Petit V and Thiery JP. Focal adhesions: structure and dynamics. Biol Cell 92:477-94 (2000) doi:10.1016/S0248-4900(00)01101-1
Stupack DG and Cheresh DA. Get a ligand, get a life: integrins, signaling and cell survival. J Cell Sci 115:3729-38 (2002) doi:10.1242/jcs.00071
Parsons JT. Focal adhesion kinase: the first ten years. J Cell Sci 116:1409-16 (2003) doi:10.1242/jcs.00373
Mitra SK et al. Focal adhesion kinase: in command and control of cell motility. Nat Rev Mol Cell Biol 6:56-68 (2005) doi:10.1038/nrm1549
Comoglio PM et al. Interactions between growth factor receptors and adhesion molecules: breaking the rules. Curr Opin Cell Biol 15:565-71 (2003) doi:10.1016/S0955-0674(03)00096-6
Schlaepfer DD and Mitra SK. Multiple connections link FAK to cell motility and invasion. Curr Opin Genet Dev 14:92-101 (2004) doi:10.1016/j.gde.2003.12.002
Burridge K and Wennerberg K. Rho and Rac take center stage. Cell 116:167-79 (2004) doi:10.1016/S0092-8674(04)00003-0
Schmitz AA et al. Rho GTPases: signaling, migration, and invasion. Exp Cell Res 261:1-12 (2000) doi:10.1006/excr.2000.5049
Vanhaesebroeck B and Alessi DR. The PI3K-PDK1 connection: more than just a road to PKB. Biochem J 346 Pt 3:561-76 (2000) doi:10.1042/bj3460561
Nicholson KM and Anderson NG. The protein kinase B/Akt signalling pathway in human malignancy. Cell Signal 14:381-95 (2002) doi:10.1016/S0898-6568(01)00271-6
Oloumi A et al. Regulation of E-cadherin expression and beta-catenin/Tcf transcriptional activity by the integrin-linked kinase. Biochim Biophys Acta 1691:1-15 (2004) doi:10.1016/j.bbamcr.2003.12.002
Turner CE. Paxillin and focal adhesion signalling. Nat Cell Biol 2:E231-6 (2000) doi:10.1038/35046659
Hlobilkova A et al. The mechanism of action of the tumour suppressor gene PTEN. Biomed Pap Med Fac Univ Palacky Olomouc Czech Repub 147:19-25 (2003)
PubMed ids linked to this entry: 10698680, 11082269, 11146675, 11229600, 11573199, 11882383, 12235283, 12640026, 14519391, 14744429, 14756624, 15034601, 15053919, 15108811, 15179030, 15459662, 15688067
